Organism: Bacteroides fragilis (strain ATCC 25285 / DSM 2151 / CCUG 4856 / JCM 11019 / LMG 10263 / NCTC 9343 / Onslow / VPI 2553 / EN-2)

Sub-pathway: 1-deoxy-D-xylulose 5-phosphate from D-glyceraldehyde 3-phosphate and pyruvate
Step 1 of 1: 1-deoxy-D-xylulose-5-phosphate synthase, gene dxs (BF0796), UniProt Q5LH44, EC 2.2.1.7
  D-glyceraldehyde 3-phosphate + pyruvate + H(+) = 1-deoxy-D-xylulose 5-phosphate + CO2 [RHEA:12605]
  Cofactors: Mg(2+), thiamine diphosphate
  Evidence for the pathway: by sequence model

Pathway: 1-deoxy-D-xylulose 5-phosphate biosynthesis (metabolic intermediate biosynthesis) in Bacteroides fragilis (strain ATCC 25285 / DSM 2151 / CCUG 4856 / JCM 11019 / LMG 10263 / NCTC 9343 / Onslow / VPI 2553 / EN-2).
